Pathway figure: Molecular Basis of Yeasts Antimicrobial Activity—Developing Innovative Strategies for Biomedicine and Biocontrol
Paper: Molecular Basis of Yeasts Antimicrobial Activity—Developing Innovative Strategies for Biomedicine and Biocontrol. Ana-Maria Georgescu, et al. Curr Issues Mol Biol. 2024 May;46(5). PMC11119588, F5

Caption: Torulene, torularhodin and β-carotene biosynthetic pathway and the encoded genes described for Rhodotorula strains (after [67,68])
